A KEGG ortholog group

Reactions catalysed
  6-(Hydroxymethyl)-7,8-dihydropterin + 4-Aminobenzoate <=> Dihydropteroate + H2O (R03066)
  6-Hydroxymethyl-7,8-dihydropterin diphosphate + 4-Aminobenzoate <=> Diphosphate + Dihydropteroate (R03067)
  ATP + 6-(Hydroxymethyl)-7,8-dihydropterin <=> AMP + 6-Hydroxymethyl-7,8-dihydropterin diphosphate (R03503)

Pathways
  Folate biosynthesis (map00790)
  Metabolic pathways (map01100)
  Biosynthesis of cofactors (map01240)

Modules
  Tetrahydrofolate biosynthesis, GTP => THF (M00126)
  Tetrahydrofolate biosynthesis, mediated by ribA and trpF, GTP => THF (M00840)
  Tetrahydrofolate biosynthesis, mediated by PTPS, GTP => THF (M00841)

Functional classification
  Enzymes > 2. Transferases > 2.5  Transferring alkyl or aryl groups, other than methyl groups > 2.5.1  Transferring alkyl or aryl groups, other than methyl groups (only sub-subclass identified to date) > 2.5.1.15  dihydropteroate synthase
  Enzymes > 2. Transferases > 2.7  Transferring phosphorus-containing groups > 2.7.6  Diphosphotransferases > 2.7.6.3  2-amino-4-hydroxy-6-hydroxymethyldihydropteridine diphosphokinase

Name of this ortholog: 2-amino-4-hydroxy-6-hydroxymethyldihydropteridine diphosphokinase / dihydropteroate synthase
KEGG ortholog K13941
Symbol: folKP
EC: 2.7.6.3, 2.5.1.15

Genes in model organisms
  Arabidopsis thaliana (thale cress): AT1G69190, AT4G30000
  Oryza sativa japonica (Japanese rice): 4343918

Cross-references
  COG: COG0801 COG0294
  GO: 0003848 0004156

References
  Storozhenko S et al. Cytosolic hydroxymethyldihydropterin pyrophosphokinase/dihydropteroate synthase from Arabidopsis thaliana: a specific role in early development and stress response. J Biol Chem 282:10749-61 (2007) doi:10.1074/jbc.M701158200
